Organism: Homo sapiens
Source: CollecTRI2
Regulator class: DNA-binding transcription factor
Content: signed links from curated resources and from text mining of abstracts (ExTRI2); counts in brackets are statements of an increase or a decrease

Activated targets (8):
- SMAD3 (SMAD family member 3): ExTRI2; PMID 20179325
- CXCL10 (C-X-C motif chemokine ligand 10): ExTRI2; PMID 32794336
- MAD2L1 (mitotic arrest deficient 2 like 1): ExTRI2 (3 up, 0 down); PMID 18318601, 15024386, 15782113, 18981471, 36934097, 11804586
- TP53 (tumor protein p53): ExTRI2; PMID 36167790
- MYCN (MYCN proto-oncogene, bHLH transcription factor): ExTRI2; PMID 17893326, 18235219, 22808009
- INS (insulin): NTNU Curated; PMID 12684063
- CDK1 (cyclin dependent kinase 1): ExTRI2; PMID 30674583
- CDH1 (cadherin 1): ExTRI2, NTNU Curated (2 up, 0 down); PMID 22024768

Repressed targets (32):
- BCL2 (BCL2 apoptosis regulator): ExTRI2; PMID 29383100
- BCL6 (BCL6 transcription repressor): ExTRI2 (0 up, 5 down); PMID 16423395, 23169640
- CASP3 (caspase 3): ExTRI2; PMID 23459071
- CASP9 (caspase 9): ExTRI2; PMID 23459071
- CCND2 (cyclin D2): ExTRI2; PMID 11511535, 10508165
- CDC20 (cell division cycle 20): ExTRI2 (1 up, 1 down); PMID 24581499, 36934097
- CDC25A (cell division cycle 25A): ExTRI2; PMID 11781823
- CDK2 (cyclin dependent kinase 2): ExTRI2 (0 up, 3 down); PMID 11940659, 11010811
- CDKN1A (cyclin dependent kinase inhibitor 1A): ExTRI2; PMID 29383100
- CSF1R (colony stimulating factor 1 receptor): ExTRI2; PMID 8649388
- CXCR4 (C-X-C motif chemokine receptor 4): ExTRI2, NTNU Curated (0 up, 2 down); PMID 11145693
- FOXM1 (forkhead box M1): ExTRI2; PMID 20658516
- HAVCR1 (hepatitis A virus cellular receptor 1): ExTRI2; PMID 30836723
- ID2 (inhibitor of DNA binding 2): ExTRI2 (1 up, 1 down); PMID 20375148, 12824180
- ITGA1 (integrin subunit alpha 1): ExTRI2; PMID 26096932
- KRTAP12-1 (keratin associated protein 12-1): ExTRI2; PMID 23369710
- MLH1 (mutL homolog 1): ExTRI2; PMID 17275176
- MSH2 (mutS homolog 2): ExTRI2; PMID 17275176
- MXD3 (MAX dimerization protein 3): ExTRI2; PMID 9451002, 11420703
- MXI1 (MAX interactor 1, dimerization protein): ExTRI2 (0 up, 2 down); PMID 9451002, 17452451, 11875718, 15467743, 11420703
- MYC (MYC proto-oncogene, bHLH transcription factor): ExTRI2 (3 up, 14 down); PMID 32053209, 11940659, 34094667, 16167342, 18451027, 8202517, 10551834, 10203593 and 6 more
- NBN (nibrin): ExTRI2; PMID 28425984
- ODC1 (ornithine decarboxylase 1): ExTRI2, HTRI, TRRUST, DoRothEA_A (0 up, 4 down); PMID 19789310, 12565711, 12810952, 19526459, 17938259, 15328373, 8637719
- OPRK1 (opioid receptor kappa 1): ExTRI2, NTNU Curated; PMID 15800190
- PDLIM7 (PDZ and LIM domain 7): NTNU Curated; PMID 10074148
- PSEN2 (presenilin 2): ExTRI2; PMID 29383100
- PTEN (phosphatase and tensin homolog): ExTRI2, TRRUST (0 up, 8 down); PMID 17998413, 21345218, 28543796
- RARB (retinoic acid receptor beta): ExTRI2 (1 up, 2 down); PMID 35406744
- TERT (telomerase reverse transcriptase): ExTRI2, TRRUST, GOA, GEREDB (1 up, 7 down); PMID 21411498, 19912441, 10723141, 10986277, 19762557, 25611699, 15645079, 24550717
- TGFB1 (transforming growth factor beta 1): ExTRI2; PMID 30836723
- TNF (tumor necrosis factor): ExTRI2; PMID 30836723
- UBTF (upstream binding transcription factor): ExTRI2, SIGNOR (0 up, 4 down); PMID 15282543

Targets with no sign in the literature, given a negative sign by the database's default rules (13):
- AURKB (aurora kinase B): ExTRI2; PMID 27341405
- CAT (catalase): ExTRI2; PMID 12565711
- ENG (endoglin): ExTRI2; PMID 9845534
- H19 (H19 imprinted maternally expressed transcript): ExTRI2; PMID 28189050
- HAMP (hepcidin antimicrobial peptide): ExTRI2; PMID 19287179
- HSPA4 (heat shock protein family A (Hsp70) member 4): NTNU Curated; PMID 8681791
- ITGAV (integrin subunit alpha V): ExTRI2; PMID 30215728
- MAPK1 (mitogen-activated protein kinase 1): ExTRI2; PMID 21933022
- PRKD1 (protein kinase D1): ExTRI2; PMID 29108267
- SMAD2 (SMAD family member 2): ExTRI2; PMID 9328171
- SMAD4 (SMAD family member 4): ExTRI2; PMID 9328171, 15665291
- SOX8 (SRY-box transcription factor 8): ExTRI2; PMID 28461394
- TUG1 (taurine up-regulated 1): ExTRI2; PMID 32467232

Regulator: MXD1 (MAX dimerization protein 1)
